YTHDC2: innate immunity interactions
Curated in InnateDB. Organism: Homo sapiens.

ATF2 physically associates with the YTHDC2 promoter (physical association; YTHDC2 DNA). chromatin immunoprecipitation assay, hepatocyte, hepatoma cell, PMID 24269672
JUN (c-jun) physically associates with the YTHDC2 promoter (physical association; YTHDC2 DNA). chromatin immunoprecipitation assay, hepatocyte, hepatoma cell, PMID 24269672
POLR2B physically associates with the YTHDC2 promoter (physical association; YTHDC2 DNA). chromatin immunoprecipitation assay, hepatocyte, hepatoma cell, PMID 24269672